Glutamate (made or released through SLC1A1+GLS2)
Organism: Homo sapiens

Receptors in cell-cell communication lists:
1. GRIA1 (Glutamate receptor 1): listed by CellPhoneDB v5; Signaling by Glutamate; ligand-receptor
2. GRIA2 (Glutamate receptor 2): listed by CellPhoneDB v5; Signaling by Glutamate; ligand-receptor
3. GRIA3 (Glutamate receptor 3): listed by CellPhoneDB v5; Signaling by Glutamate; ligand-receptor
4. GRIA4 (Glutamate receptor 4): listed by CellPhoneDB v5; Signaling by Glutamate; ligand-receptor
5. GRIK1 (Glutamate receptor ionotropic, kainate 1): listed by CellPhoneDB v5; Signaling by Glutamate; ligand-receptor
6. GRIK1+GRIK4: listed by CellPhoneDB v5; Signaling by Glutamate; ligand-receptor
7. GRIK1+GRIK5: listed by CellPhoneDB v5; Signaling by Glutamate; ligand-receptor
8. GRIK2 (Glutamate receptor ionotropic, kainate 2): listed by CellPhoneDB v5; Signaling by Glutamate; ligand-receptor
9. GRIK2+GRIK4: listed by CellPhoneDB v5; Signaling by Glutamate; ligand-receptor
10. GRIK2+GRIK5: listed by CellPhoneDB v5; Signaling by Glutamate; ligand-receptor
11. GRIK3 (Glutamate receptor ionotropic, kainate 3): listed by CellPhoneDB v5; Signaling by Glutamate; ligand-receptor
12. GRIK3+GRIK4: listed by CellPhoneDB v5; Signaling by Glutamate; ligand-receptor
13. GRIK3+GRIK5: listed by CellPhoneDB v5; Signaling by Glutamate; ligand-receptor
14. GRIN1+GRIN2A: listed by CellPhoneDB v5; Signaling by Glutamate; ligand-receptor
15. GRIN1+GRIN2B: listed by CellPhoneDB v5; Signaling by Glutamate; ligand-receptor
16. GRIN1+GRIN2C: listed by CellPhoneDB v5; Signaling by Glutamate; ligand-receptor
17. GRIN1+GRIN2D: listed by CellPhoneDB v5; Signaling by Glutamate; ligand-receptor
18. GRM1 (Metabotropic glutamate receptor 1): listed by CellPhoneDB v5; Signaling by Glutamate; ligand-receptor
19. GRM2 (Metabotropic glutamate receptor 2): listed by CellPhoneDB v5; Signaling by Glutamate; ligand-receptor
20. GRM3 (Metabotropic glutamate receptor 3): listed by CellPhoneDB v5; Signaling by Glutamate; ligand-receptor
21. GRM4 (Metabotropic glutamate receptor 4): listed by CellPhoneDB v5; Signaling by Glutamate; ligand-receptor
22. GRM5 (Metabotropic glutamate receptor 5): listed by CellPhoneDB v5; Signaling by Glutamate; ligand-receptor
23. GRM6 (Metabotropic glutamate receptor 6): listed by CellPhoneDB v5; Signaling by Glutamate; ligand-receptor
24. GRM7 (Metabotropic glutamate receptor 7): listed by CellPhoneDB v5; Signaling by Glutamate; ligand-receptor
25. GRM8 (Metabotropic glutamate receptor 8): listed by CellPhoneDB v5; Signaling by Glutamate; ligand-receptor